SNORD1C (Homo sapiens): relations recorded in Comparative Toxicogenomics Database

SNORD1C is affected by cisplatin [PMID 27392435]; nickel sulfate [PMID 22714537].